# glyoxylate carboligase (Glyoxylate carboligase, gcl, UniProt P0AEP7)

Organism: Escherichia coli K-12
EC: 4.1.1.47
Copies in the complex: 2

## Function
Involved in tartronate-semialdehyde synthase activity. Catalyzes the condensation of two molecules of glyoxylate to give 2-hydroxy-3-oxopropanoate (also termed tartronate semialdehyde).

## Reactions catalysed
2 Glyoxylic acid + Hydrogen Ion => Carbon dioxide + Tartronate semialdehyde